Organism: Mus musculus
Source: PhosphoSitePlus regulatory sites

Modified sites with a known effect (1):
- S171 phosphorylation: FSGPKVQsGLDAGHS | domain HSP20 | process: apoptosis, inhibited | note: attenuation of  ER stress;  regulates neuroprotective function | PMID 29467334

Protein: Cryaa (crystallin, alpha A)
Protein type: Chaperone; Heat shock protein
UniProt: P24622
